Category: Shisa
Organism: Homo sapiens
Source: UniProt family, family

Members (11):
SHISA2, SHISA3, SHISA4, SHISA5, SHISA6, SHISA7, SHISA8, SHISA9, SHISAL1, SHISAL2A, SHISAL2B